# 5-deoxyleucocyanidin:NADP+ 4-oxidoreductase
KEGG reaction R07999

[Equation]
Fisetinidol-4beta-ol + NADP+ <=> Fustin + NADPH + H+

[Compounds]
  NADPH (C00005, C21H30N7O17P3)
  NADP+ (C00006, C21H29N7O17P3)
  H+ (C00080, H)
  Fustin (C01378, C15H12O6)
  Fisetinidol-4beta-ol (C09736, C15H14O6)

[Substrate-product pairs]
  NADPH / NADP+ (RC00001)
  Fustin / Fisetinidol-4beta-ol (RC00235)

[Pathways]
  Flavonoid biosynthesis (map00941)

[Enzymes]
  dihydroflavonol 4-reductase (EC 1.1.1.219)

[Orthologs]
  bifunctional dihydroflavonol 4-reductase/flavanone 4-reductase (DFR, K13082): Arabidopsis DFR
